Text mining of the figure suggests these Homo sapiens genes: GRB2, GAB2, CRKL, CRK, JAK2, MTOR, BAD, BCL2

Caption: Mechanism of tumoral VISTA facilitation of the proliferation of CML cells and suppression of apoptosis. Tumoral VISTA activated the AKT/mTOR and JAK2/STAT5 pathways and increased the expression of the antiapoptotic protein Bcl2. NSC-622608, a novel VISTA inhibitor, attenuated the phosphorylation of the AKT/mTOR and JAK2/STAT5 pathways by inhibiting VISTA activation. This inhibition resulted in reduced proliferation of CML cells and induced apoptosis in CML cells
Paper: Inhibition of Tumoral VISTA to Overcome TKI Resistance via Downregulation of the AKT/mTOR and JAK2/STAT5 Pathways in Chronic Myeloid Leukemia. Kexin Ai, et al. Biomol Ther (Seoul). 2024 Sep 1;32(5). PMC11392669, F10
Pathway figure: Tumoral VISTA facilitation of the proliferation of CML cells and suppression of apoptosis
